MNXR169166: reaction in the MetaNetX namespace

Reaction: oxidized [electron-transfer flavoprotein] (MNXM1090203) + hexacosanoyl-CoA (MNXM1103880) = reduced [electron-transfer flavoprotein] (MNXM1090204) + (2E)-hexacosenoyl-CoA (MNXM1103853)
Not balanced or not checked.

The same reaction in each source database:
- Rhea 48216: hexacosanoyl-CoA + oxidized [electron-transfer flavoprotein] + H(+) = (2E)-hexacosenoyl-CoA + reduced [electron-transfer flavoprotein]
